# Cyp4f18, cytochrome P450, family 4, subfamily f, polypeptide 18 (Mus musculus)

Lipid-related gene in the LIPID MAPS Proteome Database (LMP003838). Gene ID 72054. UniProt Q99N16.

Synonyms: 1810054N16Rik; Cyp4f3; Cypf18
Map Location: 8 8 C1
Catalytic Activity: (6Z,8E,10E,14Z)-(5S,12R)-5,12-dihydroxyicosa- 6,8,10,14-tetraenoate + NADPH + O(2) = (6Z,8E,10E,14Z)-(5S,12R)- 5,12,20-trihydroxyicosa-6,8,10,14-tetraenoate + NADP(+) + H(2)O.
Cofactor: Name=heme; Xref=ChEBI:CHEBI:30413; Evidence= ;
Enzyme Regulation: Inhibited by carbon monoxide (CO).
Function: Cytochromes P450 are a group of heme-thiolate monooxygenases. This enzyme requires molecular oxygen and NADPH for the omega-hydroxylation of LTB4, a potent chemoattractant for polymorphonuclear leukocytes. {ECO:0000250 UniProtKB:Q08477, ECO:0000269 PubMed:16380383}.
Induction: Up-regulated in myeloid dendritic cells upon induction with LPS in vitro. Down-regulated upon migration of induced cells to the lymph node.
Pathway: Lipid metabolism; leukotriene B4 degradation.
Similarity: Belongs to the cytochrome P450 family.
Subcellular Location: Endoplasmic reticulum membrane {ECO:0000250}; Single-pass membrane protein . Microsome membrane ; Single-pass membrane protein .
Tissue Specificity: Highest level in polymorphonuclear leukocytes and dendritic cells. Detectable in lymph nodes, spleen, bone marrow and peripheral blood. Highly expressed in ovary. Very low level in liver, kidney, and smooth muscle.
GO function: alpha-tocopherol omega-hydroxylase activity (IEA); heme binding (IEA); iron ion binding (IEA); leukotriene-B4 20-monooxygenase activity (IEA)
GO component: endoplasmic reticulum (IEA); integral component of membrane (IEA)
Domains: Cytochrome P450; Cytochrome P450, E-class, group I; Cytochrome P450, conserved site